Prss43 (MGI:MGI:2684822)
Organism: Mus musculus
Type: Gene Ontology causal activity model

Annotated activities:
- Prss43 acts causally upstream of or within germ cell development [PMID 23536369]
- Prss43 acts causally upstream of or within spermatogenesis [PMID 23536369]
Other statements:
- Prss43 (located in plasma membrane) [PMID 23536369]